Candidate Homo sapiens genes, from OCR of the figure and alias matching: APC, RNF43, LRP6, LRP5, CTNNB1, GSK3B, KRAS, BRAF, PIK3CA, EGF, EGFR, TBK1, ATM, ATR, CD44, MT-CO2, TP53, MDM2
Candidate Mus musculus genes, from OCR of the figure and alias matching: Apc, Rnf43, Lrp6, Lrp5, Ctnnb1, Kras, Braf, Pik3ca, Egf, Egfr, Tbk1, Atm, Atr, Cd44, mt-Co2, Mdm2

Caption: Molecular Pathways Dysregulated by Recurrent Colorectal Cancer Driver Mutations. This schematic highlights the mechanistic dysregulation of three core CRC pathways—Wnt/β-catenin, KRAS/MAPK, and p53 and emphasizes the key cell lines that best model mutations in these pathways. These cell lines serve as essential tools for studying the downstream effects of recurrent driver mutations and enable pathway-specific experimental investigation
Paper: Exploring Experimental Models of Colorectal Cancer: A Critical Appraisal from 2D Cell Systems to Organoids, Humanized Mouse Avatars, Organ-on-Chip, CRISPR Engineering, and AI-Driven Platforms—Challenges and Opportunities for Translational Precision Oncology. Ahad Al-Kabani, et al. Cancers (Basel). 2025 Jul;17(13). PMC12248563, F1
Pathway figure: Molecular Pathways Dysregulated by Recurrent Colorectal Cancer Driver Mutations
